A KEGG ortholog group

Pathways
* Nonribosomal peptide structures (map01054)

Functional classification
* KEGG Orthology (KO) > Brite Hierarchies > Protein families: metabolism > Polyketide biosynthesis proteins
* Polyketide biosynthesis proteins > Nonribosomal peptide synthetase (NRPS) > Linear NRPS > Pristinamycin I synthetase

The ortholog described above: pristinamycin I synthase 2
KEGG ortholog K16117
Symbol: snbC

References
* Thibaut D et al. Purification of peptide synthetases involved in pristinamycin I biosynthesis. J Bacteriol 179:697-704 (1997) PMID:9006023
* de Crecy-Lagard V et al. Pristinamycin I biosynthesis in Streptomyces pristinaespiralis: molecular characterization of the first two structural peptide synthetase genes. J Bacteriol 179:705-13 (1997) PMID:9006024
